Relations of Homo sapiens AQP8 in PathBank, through Pathway Commons
These relations were computed from reaction records, so a cited paper may support only one of the underlying steps.

AQP8 catalyses a step that follows the step catalysed by ADA; AMPD1; CTH; DCTD; FTCD; GDA; GMPR; GNPDA1; MAOA; UPB1.